Pathway figure: Regulation of posttranscriptional modifications of NFKB and histone H3 with and without TNFA stimulation
Paper: Natural Compound Histone Deacetylase Inhibitors (HDACi): Synergy with Inflammatory Signaling Pathway Modulators and Clinical Applications in Cancer. Hélène Losson, et al. Molecules. 2016 Nov;21(11):1608. PMC6274245, F6
Candidate Homo sapiens genes, from OCR of the figure and alias matching: SETD6, SIRT1, HDAC1, HDAC2
Candidate Mus musculus genes, from OCR of the figure and alias matching: Setd6, Sirt1, Hdac1, Hdac2, Caf

Caption: Regulation of posttranscriptional modifications of NF-κB and histone H3 with and without TNF-α stimulation. Open arrowheads designate addition of groups whereas closed arrowheads designate their removal; Red arrows show inhibiting post-translational modifications whereas green arrows show activating modifications, both related to NF-κB transactivation potential. cAMP-response element-binding protein binding protein (CBP); SET domain containing lysine methyltransferase 6 (SETD6); protein kinase C (PKC); G9a-like protein (methyltransferase) (GLP); p300/CBP-associated factor (P/CAF); histone acetyltransferases (HAT); histone deacetylase (HDAC); sirtuin (SIRT); tumor necrosis factor α (TNF-α); histone (H); methylation (me); acetylation (ac). (Scheme realized with Science Slides).
